Possible Homo sapiens genes, matched automatically to the figure's text: TGFBR2, TGFBR1, MIR2909, SMAD2, SMAD3, SMAD7, MIR224, SMAD4, MIR888, TF
Possible Mus musculus genes, matched automatically to the figure's text: Tgfbr2, Tgfbr1, Smad2, Smad3, Smad7, Smad4

Caption: MicroRNAs regulating key genes of the TGF-β signaling pathway. MicroRNAs acting in bladder, prostate, and renal cancer are shown in colors (yellow, purple, and red, respectively). The details of miRNA-mediated regulation of the TGF-β signaling pathway are provided in the text
Paper: TGF-β and microRNA Interplay in Genitourinary Cancers. Joanna Boguslawska, et al. Cells. 2019 Dec;8(12):1619. PMC6952810, F2
Pathway figure: MicroRNAs regulating key genes of the TGFB signaling pathway
